NUP153: pathway-derived functional interactions
Reactome functional interaction network. Organism: Homo sapiens.

NUP153 acts on [activation, catalysis, same complex, shared input] KPNB1, RAN.
NUP153 acts on [activation, catalysis, same reaction] KPNA2.
NUP153 acts on [activation, catalysis] HDAC4, KPNA1, MDM2.
NUP153 acts on [activation, same complex, shared input] ALYREF, CASC3, EIF4A3, MAGOH, MAGOHB, NCBP1, NCBP2, NXF1, NXF2, NXT1, POLDIP3, RBM8A, RNPS1, SRRM1, UPF3B, XPO1.
NUP153 acts on [activation, shared input] CDC40, CHTOP, DHX38, SARNP, SLU7, SRSF1, SRSF11, SRSF2, SRSF3, SRSF4, SRSF5, SRSF6, SRSF7, SRSF9, THOC1, THOC2, THOC3, THOC5, THOC6, THOC7, U2AF1, U2AF1L4, U2AF2, ZC3H11A.
NUP153 acts on [activation] CPSF1, CPSF2, CPSF3, CPSF4, DDX20, EIF4E, FIP1L1, GEMIN2, GEMIN4, GEMIN5, GEMIN6, GEMIN7, GEMIN8, HDAC1, MGC16025, NUTF2, PHAX, SLBP, SMAD2, SMAD3, SMAD4, SMN1, SNRPB, SNRPD1, SNRPD2, SNRPD3, SNRPE, SNRPF, SNRPG, SNUPN, SYMPK, WDR33.
NUP153 acts on [catalysis, same complex, same reaction, shared input] SUMO1.
NUP153 acts on [catalysis, same complex, shared input] RANBP2, UBE2I.
NUP153 acts on [catalysis] AGO2, AURKB, BIRC5, CDCA8, GCK, GCKR, HIKESHI, HNRNPC, HSPA1B, INCENP, IPO8, KPNA3, KPNA4, KPNA5, KPNA7, PML, SP100, SUMO2, SUMO3, TOP2A, XPOT.
NUP153 inhibits (-) [inhibition] IRF3, IRF7.
NUP153 is acted on by [catalysis] CCNB1, CCNB2, CDK1, NEK6, NEK9.
NUP153 is functionally linked, without direction, to [same complex, same reaction, shared input] NUP214.
NUP153 is functionally linked, without direction, to [same complex, shared input] AAAS, BANF1, HMGA1, NDC1, NPM1, NUP107, NUP133, NUP155, NUP160, NUP188, NUP205, NUP210, NUP35, NUP37, NUP42, NUP43, NUP50, NUP54, NUP58, NUP62, NUP85, NUP88, NUP93, NUP98, POM121, POM121C, PSIP1, RAE1, RANGAP1, SEC13, SEH1L, TPR.
NUP153 is functionally linked, without direction, to [same complex] PP7052.
NUP153 is functionally linked, without direction, to [same reaction] GLE1, PIAS3.
NUP153 is functionally linked, without direction, to [shared input] DYNC1H1, DYNC1I1, DYNC1I2, DYNC1LI1, DYNC1LI2, DYNLL1, DYNLL2.
NUP153 is inhibited by (-) [inhibition] ISG15.